Reaction: O2 + 3-Methylgentisate <-> 4-Hydroxy-3-methyl-6-oxo-hepta-2,4-dienedioic acid (SABIO-RK)

Pseudomonas alcaligenes: gentisate 1,2-dioxygenase (EC 1.13.11.4), xlnE (Q9S3U6). Source: Purification and characterization of gentisate 1,2-dioxygenases from Pseudomonas alcaligenes NCIB 9867 and Pseudomonas putida NCIB 9869 (PMID 10049846).
  - O2 + 3-Methylgentisate => 4-Hydroxy-3-methyl-6-oxo-hepta-2,4-dienedioic acid; rate law Michaelis-Menten; pH 7.4, 23 °C; concentration(3-Methylgentisate) 2e-06 to 0.001 M, kcat 51.63 ± 0.8333 s^-1, Km(3-Methylgentisate) 7.6e-05 ± 3e-06 M, kcat/Km(3-Methylgentisate) 6.794e+05 ± 4e+04 M^-1 s^-1, Vmax 0.000335 ± 5e-06 mol s^-1 g^-1
Pseudomonas putida: gentisate 1,2-dioxygenase (EC 1.13.11.4), C3VEG4. Source: Purification and characterization of gentisate 1,2-dioxygenases from Pseudomonas alcaligenes NCIB 9867 and Pseudomonas putida NCIB 9869 (PMID 10049846).
  - 3-Methylgentisate + O2 => 4-Hydroxy-3-methyl-6-oxo-hepta-2,4-dienedioic acid; rate law Michaelis-Menten; pH 7.4, 23 °C; Vmax 0.0004117 ± 6.833e-06 mol s^-1 g^-1, Km(3-Methylgentisate) 3.6e-05 ± 1e-06 M, concentration(3-Methylgentisate) 2e-06 to 0.001 M, kcat 33.58 ± 0.5333 s^-1, kcat/Km(3-Methylgentisate) 9.328e+05 ± 4e+04 M^-1 s^-1
Ralstonia sp.: gentisate 1,2-dioxygenase (EC 1.13.11.4).
  - 3-Methylgentisate + O2 => 4-Hydroxy-3-methyl-6-oxo-hepta-2,4-dienedioic acid; recombinant; pH 7.4, 30 °C; Km(3-Methylgentisate) 1.07e-05 M